Organism: Homo sapiens
Source: CollecTRI2
Regulator class: candidate transcription cofactor
Content: signed links from curated resources and from text mining of abstracts (ExTRI2); counts in brackets are statements of an increase or a decrease

Activated targets (7):
- CDKN1A (cyclin dependent kinase inhibitor 1A): ExTRI2; PMID 24835508
- CDKN2A (cyclin dependent kinase inhibitor 2A): ExTRI2; PMID 29097782
- CNTN2 (contactin 2): ExTRI2 (5 up, 0 down); PMID 7609077
- FOS (Fos proto-oncogene, AP-1 transcription factor subunit): ExTRI2; PMID 15767669
- MYC (MYC proto-oncogene, bHLH transcription factor): ExTRI2; PMID 17141659
- TBP (TATA-box binding protein): ExTRI2, TRRUST (2 up, 1 down); PMID 12818428, 9488487, 25996597, 8051080, 7565798
- TNP1 (transition protein 1): ExTRI2; PMID 24176642

Repressed targets (4):
- PRM1 (protamine 1): ExTRI2; PMID 24176642
- TBPL1 (TATA-box binding protein like 1): ExTRI2 (0 up, 2 down); PMID 10523649, 27696626
- SNORA73A (small nucleolar RNA, H/ACA box 73A): ExTRI2; PMID 10207064
- HTRA1 (HtrA serine peptidase 1): ExTRI2; PMID 8524305

Targets with no sign in the literature, given a positive sign by the database's default rules (2):
- APOE (apolipoprotein E): ExTRI2; PMID 8621472
- ANGPTL4 (angiopoietin like 4): ExTRI2; PMID 31428774

Regulator: GTF2A1 (general transcription factor IIA subunit 1)
